The Sterol Biosynthetic Pathway.A simplified version of the sterol biosynthetic pathway is shown
The Identification of CVP1 Reveals a Role for Sterols in Vascular Patterning. Francine M. Carland, et al. Plant Cell. 2002 Sep;14(9):2045-2058. PMC150754, F3

The Sterol Biosynthetic Pathway.A simplified version of the sterol biosynthetic pathway is shown. Sterol intermediates are labeled. Genes that are enzymes and that have been identified by mutation, with the exception of SMT3, are shown in uppercase letters (; , , ; ; ; ). The site of SMT methyl addition, C-24, is indicated. SMT2 is shown in boldface and underlined. Brz is a BR biosynthetic inhibitor (). Dashed arrows indicate multiple biosynthetic steps.

Candidate Homo sapiens genes, from OCR of the figure and alias matching: EVC
